cyfluthrin
Eremias argus, Comparative Toxicogenomics Database, MeSH C052570

Cyfluthrin results in decreased expression of mRNA:
- CYP1A (PMID 32203733)

Effects on cell and tissue processes:
- cyfluthrin results in increased lipid oxidation, in Liver (PMID 32203733)
- [cyfluthrin results in increased lipid oxidation] which results in increased abundance of Malondialdehyde, in Liver (PMID 32203733)
- cyfluthrin results in decreased regulation of cellular metabolic process, in Liver (PMID 32203733)
- [cyfluthrin results in decreased regulation of cellular metabolic process] which results in decreased abundance of Taurine, in Liver (PMID 32203733)
- [cyfluthrin results in decreased regulation of cellular metabolic process] which results in increased abundance of 3-Hydroxybutyric Acid, in Liver (PMID 32203733)
- [cyfluthrin results in decreased regulation of cellular metabolic process] which results in increased abundance of Lactic Acid, in Liver (PMID 32203733)
- cyfluthrin affects response to heat, in Liver (PMID 32203733)
- [cyfluthrin affects response to heat] which results in decreased abundance of Citric Acid, in Liver (PMID 32203733)
